MNXR172260: cyanidin 3-O-glucoside 5-O-glucosyltransferase (acyl-glucose)

Reaction: aldehydo-D-glucose + H(+) + (E)-ferulate = 1-O-Feruloyl-beta-D-glucose + H2O
Mass and charge balanced.
EC numbers: 2.4.1.299 (cyanidin 3-O-glucoside 5-O-glucosyltransferase (acyl-glucose))

The same reaction in each source database:
- SABIO-RK 14381: H2O + 1-O-Feruloyl-beta-D-glucose = Glucose + Ferulate
